Curated chemical-gene interactions, Comparative Toxicogenomics Database
Organism: Rattus norvegicus

Interactions in context:
- CYP1A1 protein affects the metabolism of the compound (PMID 15231049, 15879494)
- CYP1A2 protein affects the metabolism of the compound (PMID 15879494)
- CYP1A2 protein results in increased hydroxylation of the compound (PMID 11911841)
- CYP2B1 protein affects the metabolism of the compound (PMID 15879494)
- CYP2C11 protein affects the metabolism of the compound (PMID 15879494)
- CYP2C13 protein affects the metabolism of the compound (PMID 15879494)
- CYP2C6 protein affects the metabolism of the compound (PMID 15879494)
- CYP2E1 protein affects the metabolism of the compound (PMID 15231049, 15879494)
- CYP2E1 protein results in increased hydroxylation of the compound (PMID 11911841, 15205388, 21600194)
- CYP2E1 protein results in increased metabolism of the compound (PMID 28438436)
- [CYP2E1 protein results in increased metabolism of the compound] which results in increased chemical synthesis of 6-hydroxychlorzoxazone (PMID 28438436)
- Imidazoles inhibits the reaction [CYP2E1 protein results in increased hydroxylation of the compound] (PMID 21600194)
- Isoquinolines inhibits the reaction [CYP2E1 protein results in increased hydroxylation of the compound] (PMID 21600194)
- Pyridines inhibits the reaction [CYP2E1 protein results in increased hydroxylation of the compound] (PMID 21600194)
- Quinolines inhibits the reaction [CYP2E1 protein results in increased hydroxylation of the compound] (PMID 21600194)
- CYP3A2 protein affects the metabolism of the compound (PMID 15879494)
- CYP3A23-3A1 protein affects the metabolism of the compound (PMID 15879494)
- CYP3A23-3A1 protein results in increased hydroxylation of the compound (PMID 11911841)
- CYP3A9 protein affects the metabolism of the compound (PMID 15879494)

Effects on cell and tissue processes:
- [diosmetin affects xenobiotic metabolic process] which results in decreased metabolism of the compound, in Microsomes, Liver (PMID 34843882)
- [mHA11 affects xenobiotic metabolic process] which results in decreased metabolism of the compound, in Microsomes, Liver (PMID 31145889)
- [[mHA11 affects xenobiotic metabolic process] which results in decreased metabolism of the compound] which results in decreased abundance of 6-hydroxychlorzoxazone, in Microsomes, Liver (PMID 31145889)

Compound: Chlorzoxazone (MeSH D002753)
